Constraint-Based Modeling and Kinetic Analysis of the Smad Dependent TGFB Signaling Pathway
Constraint-Based Modeling and Kinetic Analysis of the Smad Dependent TGF-β Signaling Pathway. Zhike Zi, et al. PLoS One. 2007;2(9):e936. PMC1978528, F1

Detailed information about this pathway is described in the text.

Possible Homo sapiens genes, matched automatically to the figure's text: TGFB3, TGFB2, TGFB1
